Reaction: H2O + p-Nitrophenyl-beta-D-galactoside <-> beta-D-Galactose + p-Nitrophenol (SABIO-RK)

Arabidopsis thaliana: beta-glucosidase (EC 3.2.1.21), BGLU45 (O80689). Source: Arabidopsis thaliana beta-Glucosidases BGLU45 and BGLU46 hydrolyse monolignol glucosides (PMID 16814332).
  H2O + p-Nitrophenyl-beta-D-galactoside => beta-D-Galactose + p-Nitrophenol; tissue shoot
Arabidopsis thaliana: beta-glucosidase (EC 3.2.1.21), BGLU46 (O80690). Source: Arabidopsis thaliana beta-Glucosidases BGLU45 and BGLU46 hydrolyse monolignol glucosides (PMID 16814332).
  p-Nitrophenyl-beta-D-galactoside + H2O => beta-D-Galactose + p-Nitrophenol; tissue shoot
Arabidopsis thaliana: beta-galactosidase (EC 3.2.1.23).
  H2O + p-Nitrophenyl-beta-D-galactoside => p-Nitrophenol + beta-D-Galactose; rate law Inhibition; recombinant; pH 4.5, 37 °C; Ki(D-Galactono-1,4-lactone) 3.5e-05 M, concentration(p-Nitrophenyl-beta-D-galactoside) 0.005 M
Arabidopsis thaliana: beta-galactosidase (EC 3.2.1.23), BGAL4 (Q9SCV8). Source: Functional genomic analysis of Arabidopsis thaliana glycoside hydrolase family 35 (PMID 17466346).
  H2O + p-Nitrophenyl-beta-D-galactoside => p-Nitrophenol + beta-D-Galactose; rate law Michaelis-Menten; recombinant; pH 4.5, 37 °C; Km(p-Nitrophenyl-beta-D-galactoside) 0.0034 ± 0.0001 M, concentration(p-Nitrophenyl-beta-D-galactoside) 0 to 0.04 M, kcat 65 s^-1, Vmax 0.000467 ± 5.2e-05 katal g^-1, kcat/Km(p-Nitrophenyl-beta-D-galactoside) 1.91e+04 M^-1 s^-1
  H2O + p-Nitrophenyl-beta-D-galactoside => p-Nitrophenol + beta-D-Galactose; inhibited by Galactose; rate law Inhibition; recombinant; pH 4.5, 37 °C; Ki(Galactose) 0.006 M, concentration(p-Nitrophenyl-beta-D-galactoside) 0.005 M
  H2O + p-Nitrophenyl-beta-D-galactoside => p-Nitrophenol + beta-D-Galactose; rate law Michaelis-Menten; recombinant; pH 4.5, 37 °C; kcat 33 s^-1, concentration(p-Nitrophenyl-beta-D-galactoside) 0 to 0.04 M, kcat/Km(p-Nitrophenyl-beta-D-galactoside) 1.1e+04 M^-1 s^-1, Km(p-Nitrophenyl-beta-D-galactoside) 0.003 ± 0.0003 M, Vmax 0.000277 ± 6e-05 katal g^-1
Bacillus coagulans: beta-galactosidase (EC 3.2.1.23), A0A1L1XWG1. Source: A novel thermostable beta-galactosidase from Bacillus coagulans with excellent hydrolysis ability for lactose in whey (PMID 31477300).
  p-Nitrophenyl-beta-D-galactoside + H2O => p-Nitrophenol + beta-D-Galactose; rate law Michaelis-Menten; recombinant; pH 6, 55 °C; Vmax 0.3231 mol s^-1 g^-1, Km(p-Nitrophenyl-beta-D-galactoside) 0.00106 M
Bacillus subtilis: beta-galactosidase (EC 3.2.1.23), yesZ (O31529). Source: Identification of the catalytic nucleophile in Family 42 beta-galactosidases by intermediate trapping and peptide mapping: YesZ from Bacillus subtilis (PMID 17485082).
  H2O + p-Nitrophenyl-beta-D-galactoside => beta-D-Galactose + p-Nitrophenol; rate law Michaelis-Menten; recombinant; pH 7, 37 °C; concentration(p-Nitrophenyl-beta-D-galactoside) 5e-05 to 0.003 M, Km(p-Nitrophenyl-beta-D-galactoside) 0.003 ± 0.0002 M, kcat/Km(p-Nitrophenyl-beta-D-galactoside) 2.7e+04 ± 2000 M^-1 s^-1, concentration(unknown compound) 5.7e-09 M, kcat 81 ± 4 s^-1
  p-Nitrophenyl-beta-D-galactoside + H2O => p-Nitrophenol + beta-D-Galactose
  p-Nitrophenyl-beta-D-galactoside + H2O => beta-D-Galactose + p-Nitrophenol; inhibited by 2,4-Dinitrophenyl 2-deoxy-2-fluoro-beta-D-galactopyranoside; rate law Inhibition; recombinant; pH 7, 37 °C; concentration(unknown compound) 4.1e-08 M, Ki(2,4-Dinitrophenyl 2-deoxy-2-fluoro-beta-D-galactopyranoside) 0.0008 ± 0.0003 M, kinact 0.005 ± 0.0003 s^-1, unknown(2,4-Dinitrophenyl 2-deoxy-2-fluoro-beta-D-galactopyranoside) 6.3 ± 0.4 M^-1 s^-1, concentration(2,4-Dinitrophenyl 2-deoxy-2-fluoro-beta-D-galactopyranoside) 7.5e-05 to 0.0005 M
  H2O + p-Nitrophenyl-beta-D-galactoside => beta-D-Galactose + p-Nitrophenol; inhibited by 2,4-Dinitrophenyl 2-deoxy-2-fluoro-beta-D-galactopyranoside
Bacteroides ovatus: alpha-galactosidase (EC 3.2.1.22).
  H2O + p-Nitrophenyl-beta-D-galactoside => beta-D-Galactose + p-Nitrophenol; rate law Michaelis-Menten; pH 6.3, 37 °C; Km(p-Nitrophenyl-beta-D-galactoside) 0.0002 M, concentration(p-Nitrophenyl-beta-D-galactoside) 0 to 0.002 M
  p-Nitrophenyl-beta-D-galactoside + H2O => p-Nitrophenol + beta-D-Galactose; rate law Michaelis-Menten; pH 6.3, 37 °C; Km(p-Nitrophenyl-beta-D-galactoside) 0.0004 M, concentration(p-Nitrophenyl-beta-D-galactoside) 0 to 0.002 M
Bacteroides ovatus: beta-galactosidase (EC 3.2.1.23), BACOVA_02645 (A7LXS9). Source: A discrete genetic locus confers xyloglucan metabolism in select human gut Bacteroidetes (PMID 24463512).
  p-Nitrophenyl-beta-D-galactoside + H2O => p-Nitrophenol + beta-D-Galactose; rate law Michaelis-Menten; recombinant; pH 6, 37 °C; kcat 4 ± 0.092 s^-1, kcat/Km(p-Nitrophenyl-beta-D-galactoside) 4.6e+04 M^-1 s^-1, concentration(unknown compound) 2e-07 to 2e-06 M, Km(p-Nitrophenyl-beta-D-galactoside) 8.7e-05 ± 7.4e-06 M, concentration(p-Nitrophenyl-beta-D-galactoside) 0 to 0.001 M
Escherichia coli: beta-galactosidase (EC 3.2.1.23).
  H2O + p-Nitrophenyl-beta-D-galactoside => p-Nitrophenol + beta-D-Galactose; rate law Competitive inhibition; pH 7, 25 °C; Ki(Phenylethyl thio-beta-D-galactoside) 1e-06 M
  H2O + p-Nitrophenyl-beta-D-galactoside => p-Nitrophenol + beta-D-Galactose; rate law Competitive inhibition; pH 7, 25 °C; Ki(Lactose) 0.0012 M
  p-Nitrophenyl-beta-D-galactoside + H2O => p-Nitrophenol + beta-D-Galactose; rate law Competitive inhibition; pH 7, 25 °C; Ki(D-Galactose) 0.024 M
  p-Nitrophenyl-beta-D-galactoside + H2O => beta-D-Galactose + p-Nitrophenol; rate law Competitive inhibition; pH 7, 25 °C; Ki(2-Amino-D-galactose) 0.0019 M
  H2O + p-Nitrophenyl-beta-D-galactoside => p-Nitrophenol + beta-D-Galactose; rate law Competitive inhibition; pH 7, 25 °C; Ki(L-Arabinose) 0.22 M
  H2O + p-Nitrophenyl-beta-D-galactoside => p-Nitrophenol + beta-D-Galactose; pH 7.6, 30 °C; Km(p-Nitrophenyl-beta-D-galactoside) 3.4e-05 ± 2e-06 M, Vmax 0.000995 ± 8.333e-06 mol s^-1 g^-1
  p-Nitrophenol + beta-D-Galactose => p-Nitrophenyl-beta-D-galactoside + H2O; pH 7.6, 30 °C; Vmax 0.0008417 ± 1e-05 mol s^-1 g^-1, Km(p-Nitrophenyl-beta-D-galactoside) 3.8e-05 ± 2e-06 M
  beta-D-Galactose + p-Nitrophenol => H2O + p-Nitrophenyl-beta-D-galactoside; pH 7.6, 30 °C; Km(p-Nitrophenyl-beta-D-galactoside) 0.00012 ± 1e-05 M, Vmax 0.000135 ± 3.333e-06 mol s^-1 g^-1
Escherichia coli: beta-galactosidase (EC 3.2.1.23).
  H2O + p-Nitrophenyl-beta-D-galactoside => beta-D-Galactose + p-Nitrophenol; rate law Michaelis-Menten; pH 7.5, 25 °C; Km(p-Nitrophenyl-beta-D-galactoside) 0.025 ± 0.003 M, kcat 66 s^-1, kcat/Km(p-Nitrophenyl-beta-D-galactoside) 2450 M^-1 s^-1
  p-Nitrophenyl-beta-D-galactoside + H2O => beta-D-Galactose + p-Nitrophenol; rate law Michaelis-Menten; pH 7.5, 25 °C; Km(p-Nitrophenyl-beta-D-galactoside) 0.0178 ± 0.0008 M, kcat 1.76 s^-1, kcat/Km(p-Nitrophenyl-beta-D-galactoside) 96 M^-1 s^-1
  H2O + p-Nitrophenyl-beta-D-galactoside => p-Nitrophenol + beta-D-Galactose; inhibited by beta-D-Galactopyranosyltrimethylammonium bromide; rate law Competitive inhibition; pH 7.5, 25 °C; Ki(beta-D-Galactopyranosyltrimethylammonium bromide) 0.012 ± 0.002 M, kcat 66 s^-1, Km(p-Nitrophenyl-beta-D-galactoside) 0.025 ± 0.003 M
  H2O + p-Nitrophenyl-beta-D-galactoside => beta-D-Galactose + p-Nitrophenol; inhibited by 1-Thio-beta-D-galactopyranoside; rate law Competitive inhibition; pH 7.5, 25 °C; Ki(1-Thio-beta-D-galactopyranoside) 0.08 ± 0.009 M, Km(p-Nitrophenyl-beta-D-galactoside) 0.025 ± 0.003 M, kcat 66 s^-1
Escherichia coli: beta-galactosidase (EC 3.2.1.23), lacZ (P00722). Source: His-391 of beta-galactosidase (Escherichia coli) promotes catalyses by strong interactions with the transition state (PMID 11310566).
  p-Nitrophenyl-beta-D-galactoside + H2O => beta-D-Galactose + p-Nitrophenol
  H2O + p-Nitrophenyl-beta-D-galactoside => beta-D-Galactose + p-Nitrophenol
  p-Nitrophenyl-beta-D-galactoside + H2O => p-Nitrophenol + beta-D-Galactose; pH 7, 25 °C; kcat 90 s^-1, kcat/Km(p-Nitrophenyl-beta-D-galactoside) 2.25e+06 M^-1 s^-1, Km(p-Nitrophenyl-beta-D-galactoside) 4.1e-05 M
  p-Nitrophenyl-beta-D-galactoside + H2O => p-Nitrophenol + beta-D-Galactose
Escherichia coli: beta-galactosidase (EC 3.2.1.23), lacZ (P00722). Source: Trp-999 of beta-galactosidase (Escherichia coli) is a key residue for binding, catalysis, and synthesis of allolactose, the natural lac operon inducer (PMID 12578395).
  H2O + p-Nitrophenyl-beta-D-galactoside => p-Nitrophenol + beta-D-Galactose; pH 7, 25 °C; rate const. 90 s^-1, Km(p-Nitrophenyl-beta-D-galactoside) 4e-05 ± 2e-06 M, rate const. 1020 s^-1, kcat 90 ± 1 s^-1, Kd(p-Nitrophenyl-beta-D-galactoside) 4e-05 M
  H2O + p-Nitrophenyl-beta-D-galactoside => p-Nitrophenol + beta-D-Galactose
  p-Nitrophenyl-beta-D-galactoside + H2O => p-Nitrophenol + beta-D-Galactose
Escherichia coli: beta-galactosidase (EC 3.2.1.23), lacZ (P00722). Source: Structural basis for the altered activity of Gly794 variants of Escherichia coli beta-galactosidase (PMID 14621996).
  p-Nitrophenyl-beta-D-galactoside + H2O => beta-D-Galactose + p-Nitrophenol
  p-Nitrophenyl-beta-D-galactoside + H2O => beta-D-Galactose + p-Nitrophenol; pH 7, 25 °C; kcat 90 ± 1 s^-1, Km(p-Nitrophenyl-beta-D-galactoside) 4e-05 ± 2e-06 M
  H2O + p-Nitrophenyl-beta-D-galactoside => beta-D-Galactose + p-Nitrophenol; inhibited by Isopropyl thio-beta-D-galactoside; rate law Competitive inhibition; pH 7, 25 °C; Ki(Isopropyl thio-beta-D-galactoside) 0.00011 M
  H2O + p-Nitrophenyl-beta-D-galactoside => beta-D-Galactose + p-Nitrophenol; inhibited by D-Galactose
  H2O + p-Nitrophenyl-beta-D-galactoside => p-Nitrophenol + beta-D-Galactose; inhibited by Lactose
  p-Nitrophenyl-beta-D-galactoside + H2O => p-Nitrophenol + beta-D-Galactose; inhibited by D-Lyxose; rate law Competitive inhibition; pH 7, 25 °C; Ki(D-Lyxose) 0.08 M
  H2O + p-Nitrophenyl-beta-D-galactoside => p-Nitrophenol + beta-D-Galactose; inhibited by D-Lyxose
  p-Nitrophenyl-beta-D-galactoside + H2O => beta-D-Galactose + p-Nitrophenol; inhibited by 2-Amino-D-galactose
  H2O + p-Nitrophenyl-beta-D-galactoside => beta-D-Galactose + p-Nitrophenol; inhibited by D-Galactono-1,5-lactone; rate law Competitive inhibition; pH 7, 25 °C; Ki(D-Galactono-1,5-lactone) 0.0007 M
  H2O + p-Nitrophenyl-beta-D-galactoside => p-Nitrophenol + beta-D-Galactose; inhibited by L-Ribose; rate law Competitive inhibition; pH 7, 25 °C; Ki(L-Ribose) 0.00024 M
  p-Nitrophenyl-beta-D-galactoside + H2O => p-Nitrophenol + beta-D-Galactose; inhibited by L-Ribose
  p-Nitrophenyl-beta-D-galactoside + H2O => beta-D-Galactose + p-Nitrophenol; inhibited by L-Arabinose
Escherichia coli: beta-galactosidase (EC 3.2.1.23), lacZ (P00722). Source: A study of the relationships of interactions between Asp-201, Na+ or K+, and galactosyl C6 hydroxyl and their effects on binding and reactivity of beta-galactosidase (PMID 15060622).
  H2O + p-Nitrophenyl-beta-D-galactoside => beta-D-Galactose + p-Nitrophenol; recombinant; pH 7, 25 °C; Km(p-Nitrophenyl-beta-D-galactoside) 0.00055 ± 0.00011 M, Vmax 0.0006333 ± 5e-05 katal g^-1
  H2O + p-Nitrophenyl-beta-D-galactoside => p-Nitrophenol + beta-D-Galactose; activated by Na+; recombinant; pH 7, 25 °C; Km(p-Nitrophenyl-beta-D-galactoside) 4.6e-05 ± 8e-06 M, concentration(Na+) 0.15 M, Vmax 0.0008333 ± 3.333e-05 katal g^-1
  p-Nitrophenyl-beta-D-galactoside + H2O => p-Nitrophenol + beta-D-Galactose; activated by K+; recombinant; pH 7, 25 °C; Km(p-Nitrophenyl-beta-D-galactoside) 0.00023 ± 4e-05 M, Vmax 0.002 ± 0.0001167 katal g^-1, concentration(K+) 0.15 M
  p-Nitrophenyl-beta-D-galactoside + H2O => p-Nitrophenol + beta-D-Galactose
  H2O + p-Nitrophenyl-beta-D-galactoside => beta-D-Galactose + p-Nitrophenol; activated by Na+
  H2O + p-Nitrophenyl-beta-D-galactoside => beta-D-Galactose + p-Nitrophenol; activated by K+
  H2O + p-Nitrophenyl-beta-D-galactoside => beta-D-Galactose + p-Nitrophenol
  H2O + p-Nitrophenyl-beta-D-galactoside => p-Nitrophenol + beta-D-Galactose; activated by Na+
  p-Nitrophenyl-beta-D-galactoside + H2O => beta-D-Galactose + p-Nitrophenol; activated by K+
  p-Nitrophenyl-beta-D-galactoside + H2O => p-Nitrophenol + beta-D-Galactose; activated by Na+
  H2O + p-Nitrophenyl-beta-D-galactoside => p-Nitrophenol + beta-D-Galactose; activated by K+
Escherichia coli: beta-galactosidase (EC 3.2.1.23), lacZ (P00722). Source: Determination of the roles of Glu-461 in beta-galactosidase (Escherichia coli) using site-specific mutagenesis (PMID 1969405).
  H2O + p-Nitrophenyl-beta-D-galactoside => beta-D-Galactose + p-Nitrophenol; pH 7, 25 °C; kcat 90 s^-1, rate const. 90 s^-1, Km(p-Nitrophenyl-beta-D-galactoside) 3.8e-05 M, rate const. 1200 s^-1
  H2O + p-Nitrophenyl-beta-D-galactoside => p-Nitrophenol + beta-D-Galactose
  p-Nitrophenyl-beta-D-galactoside + H2O => p-Nitrophenol + beta-D-Galactose
  p-Nitrophenyl-beta-D-galactoside + H2O => beta-D-Galactose + p-Nitrophenol
  H2O + p-Nitrophenyl-beta-D-galactoside => beta-D-Galactose + p-Nitrophenol
Escherichia coli: beta-galactosidase (EC 3.2.1.23), lacZ (P00722). Source: E461H-beta-galactosidase (Escherichia coli): altered divalent metal specificity and slow but reversible metal inactivation (PMID 7577931).
  H2O + p-Nitrophenyl-beta-D-galactoside => beta-D-Galactose + p-Nitrophenol
  H2O + p-Nitrophenyl-beta-D-galactoside => p-Nitrophenol + beta-D-Galactose
  p-Nitrophenyl-beta-D-galactoside + H2O => p-Nitrophenol + beta-D-Galactose; cofactor Mg2+
  p-Nitrophenyl-beta-D-galactoside + H2O => beta-D-Galactose + p-Nitrophenol; cofactor Mg2+
  H2O + p-Nitrophenyl-beta-D-galactoside => p-Nitrophenol + beta-D-Galactose; cofactor Mg2+; rate law Michaelis-Menten; recombinant; pH 7, 25 °C; kcat 98 s^-1, concentration(Mg2+) 0.001 M, Km(p-Nitrophenyl-beta-D-galactoside) 3.4e-05 M
  H2O + p-Nitrophenyl-beta-D-galactoside => beta-D-Galactose + p-Nitrophenol; rate law Michaelis-Menten; recombinant; pH 7, 25 °C; Km(p-Nitrophenyl-beta-D-galactoside) 0.00012 M, kcat 13 s^-1
Escherichia coli: beta-galactosidase (EC 3.2.1.23), lacZ (P00722). Source: His-357 of beta-galactosidase (Escherichia coli) interacts with the C3 hydroxyl in the transition state and helps to mediate catalysis (PMID 9665715).
  p-Nitrophenyl-beta-D-galactoside + H2O => beta-D-Galactose + p-Nitrophenol
  H2O + p-Nitrophenyl-beta-D-galactoside => beta-D-Galactose + p-Nitrophenol
  H2O + p-Nitrophenyl-beta-D-galactoside => p-Nitrophenol + beta-D-Galactose
  p-Nitrophenyl-beta-D-galactoside + H2O => p-Nitrophenol + beta-D-Galactose
  H2O + p-Nitrophenyl-beta-D-galactoside => p-Nitrophenol + beta-D-Galactose; pH 7, 25 °C; Km(p-Nitrophenyl-beta-D-galactoside) 4.1e-05 M, kcat/Km(p-Nitrophenyl-beta-D-galactoside) 2.2e+06 M^-1 s^-1, kcat 90 s^-1
Escherichia coli: beta-galactosidase (EC 3.2.1.23), ebgA (P06864). Source: Catalysis by the large subunit of the second beta-galactosidase of Escherichia coli in the absence of the small subunit (PMID 7492325).
  p-Nitrophenyl-beta-D-galactoside + H2O => p-Nitrophenol + beta-D-Galactose; rate law Michaelis-Menten; recombinant; pH 7.5, 25 °C; Km(p-Nitrophenyl-beta-D-galactoside) 0.00035 ± 0.02 M, kcat/Km(p-Nitrophenyl-beta-D-galactoside) 1800 M^-1 s^-1, kcat 0.67 s^-1
  H2O + p-Nitrophenyl-beta-D-galactoside => beta-D-Galactose + p-Nitrophenol
  p-Nitrophenyl-beta-D-galactoside + H2O => p-Nitrophenol + beta-D-Galactose
Escherichia coli: beta-galactosidase (EC 3.2.1.23), ebgA (P06864), ebgC (P0AC73), ebgC (P0AC73). Source: The catalytic consequences of experimental evolution. Transition-state structure during catalysis by the evolved beta-galactosidases of Escherichia coli (ebg enzymes) changed by a single mutational event (PMID 2505746).
  p-Nitrophenyl-beta-D-galactoside + H2O => p-Nitrophenol + beta-D-Galactose
  H2O + p-Nitrophenyl-beta-D-galactoside => beta-D-Galactose + p-Nitrophenol
  values for mutant epg_a, pH 7.5, 25.0 °C: Km(p-Nitrophenyl-beta-D-galactoside) 0.00299 M, kcat(p-Nitrophenyl-beta-D-galactoside) 15.8 s^-1
  values for mutant epg_b, pH 7.5, 25.0 °C: Km(p-Nitrophenyl-beta-D-galactoside) 0.000268 M, kcat(p-Nitrophenyl-beta-D-galactoside) 10.5 s^-1
Homo sapiens: beta-glucosidase (EC 3.2.1.21), GBA3 (Q9H227). Source: Functional expression of human liver cytosolic b-glucosidase in Pichia pastoris (PMID 11784319).
  p-Nitrophenyl-beta-D-galactoside + H2O => beta-D-Galactose + p-Nitrophenol; tissue liver; rate law Michaelis-Menten; recombinant; pH 6.5, 37 °C; kcat/Km(p-Nitrophenyl-beta-D-galactoside) 5600 M^-1 s^-1, kcat 17.6 ± 0.3 s^-1, Km(p-Nitrophenyl-beta-D-galactoside) 0.00314 ± 0.00015 M
Homo sapiens: beta-glucosidase (EC 3.2.1.21), GBA3 (Q9H227). Source: Substrate (aglycone) specificity of human cytosolic beta-glucosidase (PMID 12667141).
  p-Nitrophenyl-beta-D-galactoside + H2O => p-Nitrophenol + beta-D-Galactose
  H2O + p-Nitrophenyl-beta-D-galactoside => beta-D-Galactose + p-Nitrophenol
  p-Nitrophenyl-beta-D-galactoside + H2O => beta-D-Galactose + p-Nitrophenol
  values for mutant V168Y, pH 6.5, 37.0 °C: Km(p-Nitrophenyl-beta-D-galactoside) 0.00228 M, kcat(p-Nitrophenyl-beta-D-galactoside) 1.85 s^-1, kcat/Km(p-Nitrophenyl-beta-D-galactoside) 810 M^-1 s^-1
  values for mutant Y308F, pH 6.5, 37.0 °C: Km(p-Nitrophenyl-beta-D-galactoside) 0.00077 M, kcat(p-Nitrophenyl-beta-D-galactoside) 0.76 s^-1, kcat/Km(p-Nitrophenyl-beta-D-galactoside) 990 M^-1 s^-1
Homo sapiens: beta-glucosidase (EC 3.2.1.21), GBA3 (Q9H227). Source: The crystal structure of human cytosolic beta-glucosidase unravels the substrate aglycone specificity of a family 1 glycoside hydrolase (PMID 17555766).
  H2O + p-Nitrophenyl-beta-D-galactoside => beta-D-Galactose + p-Nitrophenol; recombinant; pH 6.5, 37 °C; specific enz. activity 9.5e-05 katal g^-1, Km(p-Nitrophenyl-beta-D-galactoside) 0.0009 ± 5e-05 M, kcat/Km(p-Nitrophenyl-beta-D-galactoside) 6100 M^-1 s^-1, kcat 5.53 ± 0.08 s^-1, concentration(p-Nitrophenyl-beta-D-galactoside) 0.00018 to 0.0045 M
  H2O + p-Nitrophenyl-beta-D-galactoside => beta-D-Galactose + p-Nitrophenol
Mus musculus: beta-galactosidase (EC 3.2.1.23), Glb1 (P23780). Source: Biochemical and immunological studies of purified mouse beta-galactosidase (PMID 1176446).
  H2O + p-Nitrophenyl-beta-D-galactoside => p-Nitrophenol + beta-D-Galactose; tissue liver; concentration(Enzyme) 1.667e-07 mol s^-1 g^-1, specific enz. activity 0.0002861 mol s^-1 g^-1, concentration(p-Nitrophenyl-beta-D-galactoside) 0.005 M
  H2O + p-Nitrophenyl-beta-D-galactoside => p-Nitrophenol + beta-D-Galactose; tissue liver; pH 5, 37 °C; kcat 100 s^-1
Oryctolagus cuniculus: beta-galactosidase (EC 3.2.1.23).
  H2O + p-Nitrophenyl-beta-D-galactoside => beta-D-Galactose + p-Nitrophenol; rate law Michaelis-Menten; pH 7.5, 37 °C; concentration(p-Nitrophenyl-beta-D-galactoside) 0.00012 to 0.002 M, Km(p-Nitrophenyl-beta-D-galactoside) 0.000333 M, Vmax 9.58e-10 mol/s
Oryctolagus cuniculus: beta-galactosidase (EC 3.2.1.23). Source: Properties and kinetics of a neutral beta-galactosidase from rabbit kidney (PMID 3015254).
  p-Nitrophenyl-beta-D-galactoside + H2O => beta-D-Galactose + p-Nitrophenol; tissue kidney; inhibited by D-Galactono-1,4-lactone; rate law Competitive inhibition; pH 7.5, 37 °C; Km(p-Nitrophenyl-beta-D-galactoside) 0.000333 M, concentration(p-Nitrophenyl-beta-D-galactoside) 0.00012 to 0.0016 M, concentration(D-Galactono-1,4-lactone) 0.01 to 0.08 M, Vmax 9.58e-10 mol/s, Ki(D-Galactono-1,4-lactone) 0.004 M
Oryza sativa: beta-glucosidase (EC 3.2.1.21), BGLU7 (Q75I93). Source: Beta-glucosidase, exo-beta-glucanase and pyridoxine transglucosylase activities of rice BGlu1 (PMID 14692878).
  H2O + p-Nitrophenyl-beta-D-galactoside => p-Nitrophenol + beta-D-Galactose; rate law Michaelis-Menten; recombinant; pH 5, 30 °C; kcat/Km(p-Nitrophenyl-beta-D-galactoside) 1080 ± 10 M^-1 s^-1, kcat 3.4 ± 0.18 s^-1, Km(p-Nitrophenyl-beta-D-galactoside) 0.00316 ± 0.00016 M
Oryza sativa: beta-glucosidase (EC 3.2.1.21), BGLU6 (Q8L7J2). Source: Structural and enzymatic characterization of Os3BGlu6, a rice beta-glucosidase hydrolyzing hydrophobic glycosides and (1->3)- and (1->2)-linked disaccharides (PMID 19587102).
  H2O + p-Nitrophenyl-beta-D-galactoside => beta-D-Galactose + p-Nitrophenol; rate law Michaelis-Menten; recombinant; pH 5, 30 °C; concentration(p-Nitrophenyl-beta-D-galactoside) 0.0012 to 0.0303 M, kcat/Km(p-Nitrophenyl-beta-D-galactoside) 1600 M^-1 s^-1, Km(p-Nitrophenyl-beta-D-galactoside) 0.00606 ± 0.0005 M, kcat 9.8 ± 0.2 s^-1
Raphanus sativus: beta-galactosidase (EC 3.2.1.23).
  H2O + p-Nitrophenyl-beta-D-galactoside => p-Nitrophenol + beta-D-Galactose; rate law Michaelis-Menten; pH 4, 37 °C; Vmax 8.933e-05 mol s^-1 g^-1, concentration(p-Nitrophenyl-beta-D-galactoside) 0 to 0.0025 M, Km(p-Nitrophenyl-beta-D-galactoside) 0.00046 M
  H2O + p-Nitrophenyl-beta-D-galactoside => p-Nitrophenol + beta-D-Galactose; rate law Competitive inhibition; pH 4, 37 °C; concentration(p-Nitrophenyl-beta-D-galactoside) 0.0025 M, Ki(D-Galactal) 0.00015 M
  H2O + p-Nitrophenyl-beta-D-galactoside => beta-D-Galactose + p-Nitrophenol; rate law Competitive inhibition; pH 4, 37 °C; Ki(D-Galactono-1,4-lactone) 1.7e-05 M, concentration(p-Nitrophenyl-beta-D-galactoside) 0.0025 M
Rattus norvegicus: beta-galactosidase (EC 3.2.1.23). Source: Effects of several alcohols on glycosidase activities in rat liver and brain (PMID 1499277).
  H2O + p-Nitrophenyl-beta-D-galactoside => p-Nitrophenol + beta-D-Galactose; tissue liver; rate law Michaelis-Menten; pH 4.5, 37 °C; Km(p-Nitrophenyl-beta-D-galactoside) 0.00016 ± 2e-05 M, Vmax 5.983e-08 ± 5.333e-09 katal g^-1, concentration(p-Nitrophenyl-beta-D-galactoside) 1.5e-05 to 0.0024 M
  H2O + p-Nitrophenyl-beta-D-galactoside => p-Nitrophenol + beta-D-Galactose; tissue liver; rate law Michaelis-Menten; pH 4.5, 37 °C; Vmax 6.083e-08 ± 1.517e-08 katal g^-1, concentration(p-Nitrophenyl-beta-D-galactoside) 1.5e-05 to 0.0024 M, Km(p-Nitrophenyl-beta-D-galactoside) 0.00016 ± 3e-05 M
  p-Nitrophenyl-beta-D-galactoside + H2O => p-Nitrophenol + beta-D-Galactose; tissue liver; rate law Michaelis-Menten; pH 4.5, 37 °C; Km(p-Nitrophenyl-beta-D-galactoside) 0.00015 ± 1e-05 M, Vmax 5.45e-08 ± 2.667e-09 katal g^-1, concentration(p-Nitrophenyl-beta-D-galactoside) 1.5e-05 to 0.0024 M
  H2O + p-Nitrophenyl-beta-D-galactoside => p-Nitrophenol + beta-D-Galactose; tissue liver; rate law Michaelis-Menten; pH 4.5, 37 °C; Vmax 7.25e-08 ± 1.267e-08 katal g^-1, concentration(p-Nitrophenyl-beta-D-galactoside) 1.5e-05 to 0.0024 M, Km(p-Nitrophenyl-beta-D-galactoside) 0.00019 ± 1e-05 M
  p-Nitrophenyl-beta-D-galactoside + H2O => beta-D-Galactose + p-Nitrophenol; tissue liver; rate law Michaelis-Menten; pH 4.5, 37 °C; Km(p-Nitrophenyl-beta-D-galactoside) 0.00017 ± 1e-05 M, Vmax 5.917e-08 ± 6e-09 katal g^-1, concentration(p-Nitrophenyl-beta-D-galactoside) 1.5e-05 to 0.0024 M
  p-Nitrophenyl-beta-D-galactoside + H2O => beta-D-Galactose + p-Nitrophenol; tissue brain; rate law Michaelis-Menten; pH 4.5, 37 °C; Vmax 9.334e-09 ± 1.5e-09 katal g^-1, concentration(p-Nitrophenyl-beta-D-galactoside) 1.5e-05 to 0.0024 M, Km(p-Nitrophenyl-beta-D-galactoside) 0.00014 ± 0 M
  H2O + p-Nitrophenyl-beta-D-galactoside => beta-D-Galactose + p-Nitrophenol; tissue brain; rate law Michaelis-Menten; pH 4.5, 37 °C; concentration(p-Nitrophenyl-beta-D-galactoside) 1.5e-05 to 0.0024 M, Vmax 1.117e-08 ± 1.833e-09 katal g^-1, Km(p-Nitrophenyl-beta-D-galactoside) 0.00014 ± 1e-05 M
  p-Nitrophenyl-beta-D-galactoside + H2O => p-Nitrophenol + beta-D-Galactose; tissue brain; rate law Michaelis-Menten; pH 4.5, 37 °C; concentration(p-Nitrophenyl-beta-D-galactoside) 1.5e-05 to 0.0024 M, Km(p-Nitrophenyl-beta-D-galactoside) 0.00014 ± 2e-05 M, Vmax 1.083e-08 ± 3.333e-10 katal g^-1
  p-Nitrophenyl-beta-D-galactoside + H2O => p-Nitrophenol + beta-D-Galactose; tissue brain; rate law Michaelis-Menten; pH 4.5, 37 °C; Km(p-Nitrophenyl-beta-D-galactoside) 0.00015 ± 2e-05 M, Vmax 1.317e-08 ± 2e-09 katal g^-1, concentration(p-Nitrophenyl-beta-D-galactoside) 1.5e-05 to 0.0024 M
  H2O + p-Nitrophenyl-beta-D-galactoside => beta-D-Galactose + p-Nitrophenol; tissue brain; rate law Michaelis-Menten; pH 4.5, 37 °C; Vmax 1.25e-08 ± 1.833e-09 katal g^-1, concentration(p-Nitrophenyl-beta-D-galactoside) 1.5e-05 to 0.0024 M, Km(p-Nitrophenyl-beta-D-galactoside) 0.00014 ± 2e-05 M
Triticum aestivum: beta-glucosidase (EC 3.2.1.21).
  p-Nitrophenyl-beta-D-galactoside + H2O => p-Nitrophenol + beta-D-Galactose; pH 5.5, 30 °C; Vmax 4.7e-05 katal g^-1, Km(p-Nitrophenyl-beta-D-galactoside) 0.00178 M